EC 1.4.3.4: monoamine oxidase (BRENDA) (part 11 of 32)

Inhibitors (-) (continued):
- acridine; Pusa hispida ladogensis [Basova 2013a]
- acridine (derivatives, irrevrsible inhibition, sensitivity of isozymes, overview); Neogale vison, Rattus norvegicus [Iagodina 2008]
- Acridine orange; Oncorhynchus keta [Basova 2015]
- Acridine orange (irreversible inhibitor); Katsuwonus pelamis [Basova 2013b]
- acridine yellow; Oncorhynchus keta [Basova 2015]
- Acriflavin (irreversible inhibitor); Katsuwonus pelamis [Basova 2013b]
- Acriflavine; Oncorhynchus keta [Basova 2015]
- alpha-Naphthol; Bos taurus [Dugal 1977]
- alpha-Naphthol (reversible by dialysis); Bos taurus [Erwin 1967]
- aminoguanidine (complete impairment of SSAO activity produced by aminoguanidine-treatment in obese rats is likely responsible for a weak limitation of fat deposition. Aminoguanidine may be useful for treating obesity via its SSAO blocking properties); Rattus norvegicus [Prevot 2007]
- amitriptyline (competive inhibition with 2-phenylethylamine as substrate); Homo sapiens [Ramsay 2011]
- amphetamine; Homo sapiens, Bos taurus [Nandigama 2001, Ramsay 1991a, Ramsay 1991b, Sablin 1998]
- amphetamine (a competitive inhibitor of MAO-A); Homo sapiens [Weyler 1985]
- Azure Blue; Homo sapiens [Ramsay 2018]
- befloxatone (the inhibitor induces changes in the spectrum of MAO A, consistent with stacking of inhibitor with the flavin in the active site); Homo sapiens [Ramsay 2002]
- benzaldehyde (strong competitive inhibitor); Avena sativa [Zhang 2012]
- benzaldehyde (4-methyl-1,3-thiazol-2-yl)hydrazone (pKi: 8.14); Homo sapiens [Chimenti 2007]
- benzaldehyde (4-phenyl-1,3-thiazol-2-yl)hydrazone (pKi: 5.92); Homo sapiens [Chimenti 2007]
- benzhydrylidene-prop-2-ynyl-amine; Homo sapiens [Jia 2010]
- benzoic acid (2H-2-oxochromen-7-yl)methyl ester (pIC50 for MAO-A: 5.02; pIC50 for MAO-B: 5.62); Rattus norvegicus [Catto 2006]
- benzoic acid 2-oxo-2,3-dihydro-benzofuran-5-yl ester; Homo sapiens [Prins 2010]
- benzyl cyanide (reversible inhibitor); Rattus norvegicus [Houslay 1974]
- benzylhydrazine (the mode of irreversible MAO inhibition involves covalent modification of the flavin coenzyme, overview; the three-dimensional structures of phenylethylhydrazine- and benzylhydrazine-inhibited MAO B show that alkylation occurs at the N5 position on the re-face of the covalent flavin with loss of the hydrazyl nitrogens, mechanism, the mode of irreversible MAO inhibition involves covalent modification of the flavin coenzyme, overview); Homo sapiens [Binda 2008]
- Berberine; Pusa hispida ladogensis [Basova 2013a]
- beta-carbolines (competitive reversible and potent inhibitor); Homo sapiens [Herraiz 2005]
- beta-naphthol; Bos taurus [Dugal 1977]
- beta-naphthol (reversible by dialysis); Bos taurus [Erwin 1967]
- beta-phenylethylidenehydrazine (a neuroprotective drug, inhibits MAO-A by 26.7%; a neuroprotective drug, inhibits MAO-B by 14.9%); Rattus norvegicus [MacKenzie 2008b]
- brofaromine; Homo sapiens [Chimenti 2010a]
- brofaromine (inhibitor of MAO-A); Homo sapiens [Chimenti 2010b]
- brofaromine (inhibits MAO-A reversibly); Homo sapiens [Chimenti 2009a]
- Caffeine (a dual-target-directed drug inhibiting MAO-B and antagonizing A2A receptors); Homo sapiens, Mus musculus [Petzer 2009]
- CdSO4 (1 mM, 10% inhibition, monoamine oxidase B; 1 mM, 90% inhibition with serotonin as substrate, monoamine oxidase A); Macaca fuscata [Egashira 2003]
- chelidonine; Pusa hispida ladogensis [Basova 2013a]
- chlorgilin; Todarodes pacificus, Oncorhynchus keta [Yagodina 2009, Basova 2015]
- chlorgilin (i.e. N-[2,4-dichlorophenoxy]-propyl-N-methyl-2-propylamine); Acipenser gueldenstaedtii, Acipenser persicus, Acipenser stellatus, Huso huso [Yagodina 2013b]
- chlorgilin (i.e. N-[2,4-dichlorophenoxy]propyl-N-methyl-2-propynylamine); Coregonus lavaretus ludoga [Basova 2011]
- chlorgylin; Lampetra fluviatilis [Yagodina 2013a]
- chlorgyline; Pelophylax ridibundus, Rana temporaria, Pusa hispida ladogensis [Yagodina 2010, Basova 2013a]
- chlorgyline (specific inhibitor of isoform MAO-A); Rattus norvegicus [Pisani 2013]
- cinnamyl alcohol (compound from Rhodiola rosea extract, inhibits both MAO A and MAO B); Homo sapiens [van Diermen 2009]
- cis-2,4,5-trimethoxypropenylbenzene (IC50: 0.142 mM, monoamine oxidase A; IC50: 0.362 mM, monoamine oxidase B); Homo sapiens [Tao 2005]
- cis-3-(2-thienyl)-2-(N-phenylthiocarbamoyl)-3,3a,4,5,6,7-hexahydro-2H-indazol; Rattus norvegicus [Goekhan-Kelekci 2009]
- cis-N-benzyl-2-methoxycyclopropylamine (high inhibitory action, exhibits a poor isozyme selectivity; high inhibitory action, exhibits a poor isozyme selectivity); Homo sapiens [Ramsay 2018]
- clorgiline; Homo sapiens [Cheng 2019]
- Clorgyline; Aspergillus niger, Homo sapiens, Rattus norvegicus, Bos taurus [Schilling 1995, Li 2002, Nandigama 2001, Balsa 1991, Veryovkina 1972, Tipton 1973, Stadt 1982, Weyler 1985, Balsa 1989, Hiro 1996, Ma 2004a, Ucar 2002, Ucar 2005, Ochiai 2006, Olsen 2008, Carotti 2007, La Regina 2007, Upadhyay 2008c, Perez-Neri 2009, Edmondson 2009, Chimenti 2010a, Maccioni 2010, BRENDA reference 712076, Chimenti 2009b, Koc 2014]
- Clorgyline; further papers [Qazi 2021, Ahmad 2018, Cheng 2019, Herraiz 2018]
- Clorgyline (IC50: 0.000014 mM); Homo sapiens [Dittmann 2004]
- Clorgyline (IC50: 0.00042 mM; IC50: 1.2 nM); Homo sapiens [Geha 2002]
- Clorgyline (MAO-A forms a N(5) flavocyanine adduct on inhibition by clorgyline, MAO A is blocked at an N-terminal threonyl residue); Rattus norvegicus [Wang 2009b]
- Clorgyline (MAO-A highly sensitive and MAO-B less sensitive to inhibition); Rattus norvegicus, Sus scrofa [Houslay 1974, Inagaki 1986]
- Clorgyline (MAO-A highly sensitive and MAO-B less sensitive to inhibition; poor inhibition); Rattus norvegicus [McCauley 1978]
- Clorgyline (MAOA-specific irreversible inhibitor, used clinically as antidepressant. It foms a covalent bond with FAD); Rattus norvegicus [Ma 2004b]
- Clorgyline (addition of a 10fold molar excess of the acetylenic inhibitor clorgyline to rat MAO-A results in the formation of flavocyanine adduct); Rattus norvegicus [Wang 2007]
- Clorgyline (addition of the MAO-A inhibitor caused an increase in the maximal levels of extracellular serotonin achieved when challenged with 3,4-methylenedioxymethamphetamine); Rattus norvegicus [Hewton 2007]
- Clorgyline (an acetylenic inhibitor, addition of it results in the conversion of the oxidized flavin cofactors to their respective N(5) flavocyanine adducts); Homo sapiens [Wang 2009a]
- Clorgyline (complete inhibition at 0.01 mM); Danio rerio, Poecilia reticulata [Senatori 2009]
- Clorgyline (inhibition of MAO A and MAO B); Homo sapiens [van Diermen 2009]
- Clorgyline (inhibitor of MAO-A); Homo sapiens [Chimenti 2010b]
- Clorgyline (inhibits MAO-A irreversibly); Homo sapiens [Chimenti 2009a]
- Clorgyline (inhibits both MAO-A and MAO-B); Homo sapiens [Alcaro 2010]
- Clorgyline (irreversible inhibitor); Homo sapiens [Pearce 1983]
- Clorgyline (irreversible inhibitor of isoform MAO A); Homo sapiens [Bonaiuto 2013]
- Clorgyline (irreversible inhibitor of isoform MAO-A); Homo sapiens, Rattus norvegicus [Tzvetkov 2017]
- Clorgyline (isoform MAO-A, 4.1% inhibition at 0.1 mM); Homo sapiens [Sun 2013]
- Clorgyline (monoamine oxidase A); Rattus norvegicus [Palaska 2008]
- Clorgyline (selective inhibition of MAO-A); Papio sp. [Saba 2009]
- Clorgyline (the irreversible MAO-A inhibitor shows anti-oncogenic and pro-differentiation effects on high grade prostate cancer cells, inhibition of MAO-A might restore differentiation and reverse the aggressive behavior of high grade prostate cancer cells, overview. The inhibitor has significant gene regulatory effects on the beta-catenin and ERBB2 pathways in vivo, overview); Homo sapiens [Zhao 2009]
- Clorgyline (the reversible and selective MAO-A inhibitor produces increases in 5-hydroxytryptamine syndrome in the 5-hydroxytryptamine-treated rats); Rattus norvegicus [Izumi 2007]
- clorogyline; Homo sapiens [Ahmad 2018]
- CuSO4 (1 mM, 95% inhibition with serotonin as substrate, monoamine oxidase A); Macaca fuscata [Egashira 2003]
- cyanidin (competitive interaction of cyanidin with MAO A plus a mixed competitive and non-competitive mode of interaction of cyanidin with MAO B); Homo sapiens [Dreiseitel 2009]
- cyanidin-3,5-diglucoside; Homo sapiens [Dreiseitel 2009]
- cyanidin-3-O-beta-D-galactoside; Homo sapiens [Dreiseitel 2009]
- cyanidin-3-O-beta-D-glucoside (mixed competitive and non-competitive mode of interaction with both enzyme isozymes); Homo sapiens [Dreiseitel 2009]
- cyanidin-3-O-beta-D-rutinoside; Homo sapiens [Dreiseitel 2009]
- cyclohexanone (4-phenyl-1,3-thiazol-2-yl)hydrazone (pKi: 7.69); Homo sapiens [Chimenti 2007]
- cyclopentanone (4-phenyl-1,3-thiazol-2-yl)hydrazone (pKi: 6.85); Homo sapiens [Chimenti 2007]
- D-amphetamine; Bos taurus, Homo sapiens, Danio rerio [Ramsay 1991a, Sablin 1998, Vintem 2005, Luehr 2010, Aldeco 2011]
- D-amphetamine (a nonselective reversible MAO inhibitor, inhibits the MAO A S209E mutant with much lower affinity, 160fold and 20fold, respectively, than the wild-type enzyme); Homo sapiens [Wang 2009a]
- D-amphetamine (competitive inhibition); Homo sapiens [Dunn 2008]
- D-amphetamine (i.e. 1-phenyl-2-propanamine); Homo sapiens [Ramsay 2018]
- D-amphetamine (reversible inhibitor; reversible inhibitor); Rattus norvegicus [Wang 2009b]
- D-amphetamine (the inhibitor induces changes in the spectrum of MAO A, consistent with stacking of inhibitor with the flavin in the active site. Inhibitor stabilizes the semiquinone form of FAD during reduction of MAO A by dithionite and no further reduction of the inhibitor-MAO A complex occurs); Homo sapiens [Ramsay 2002]
- dehydroepiandrosterone (at 0.1 mM, inhibition of MAO-A by 44.2%; at 0.1 mM, inhibition of MAO-B by 61.2%); Rattus norvegicus [Perez-Neri 2009]
- delphinidin; Homo sapiens [Dreiseitel 2009]
- delphinidin-3-O-beta-D-glucoside; Homo sapiens [Dreiseitel 2009]
- deoxycholate; Bos taurus [Pohl 1983]
- deprenil; Oncorhynchus keta [Basova 2015]
- deprenil (i.e. N-1-phenylisopropyl-N-methyl-2-propinylamine); Acipenser gueldenstaedtii, Acipenser persicus, Acipenser stellatus, Huso huso [Yagodina 2013b]
- Deprenyl; Aspergillus niger, Homo sapiens, Rattus norvegicus, Todarodes pacificus, Pelophylax ridibundus, Rana temporaria, Pusa hispida ladogensis, Lampetra fluviatilis [Schilling 1995, Pearce 1983, Weyler 1985, Balsa 1989, Gottowik 1993, Ochiai 2006, Olsen 2008, Yagodina 2009, Yagodina 2010, Basova 2013a, Yagodina 2013a, Qazi 2021, Ahmad 2018]
- Deprenyl (IC50: 0.0023 mM; IC50: 3.3 mM); Homo sapiens [Geha 2002]
- Deprenyl (IC50: 0.020 mM); Homo sapiens [Dittmann 2004]
- Deprenyl (MAO-B sensitive); Rattus norvegicus [McCauley 1978]
- Deprenyl (an acetylenic compound that forms covalent adducts with the N5 of the covalent FAD of MAO-B, pharmacologically inert as MAO-A inhibitor); Homo sapiens [Edmondson 2009]
- Deprenyl (complete inhibition at 0.01 mM); Danio rerio, Poecilia reticulata [Senatori 2009]
- Deprenyl (i.e. N-1-phenylisopropyl-N-methyl-2-propynylamine); Coregonus lavaretus ludoga [Basova 2011]
- Deprenyl (inhibits the enzyme in vivo by 34-70% depending on the age, reversible by 4-chlorophenylalanine. Deprenyl administration decreases locomotion, altered vertical positioning and increased heart rate in larvae in vivo, 4-chlorophenylalanine normalizes serotonin levels and rescues the behavioral alteration); Danio rerio [Sallinen 2009]
- Deprenyl (selective inhibition of MAO-B); Papio sp. [Saba 2009]
- di(2-hydroxyethyl)methyldodecylammonium (reversible competitive inhibitor); Homo sapiens [Ramsay 2011]
- di(2-hydroxyethyl)methyldodecylammonium ion (a biocide, inhibits MAO-B); Homo sapiens [Edmondson 2009]
- epigallocatechin gallate dimer (compound from Rhodiola rosea extract, inhibits both MAO A and MAO B); Homo sapiens [van Diermen 2009]
- esuprone (inhibits MAO-A reversibly); Homo sapiens [Chimenti 2009a]
- ethyl 4-hydroxy-3-methoxycinnamate (IC50: 0.0057 mM, monoamine oxidase B; IC50: 0.0247 mM, monoamine oxidase A); Homo sapiens [Tao 2005]
- ethyl 4-{[(2-oxo-2H-chromen-3-yl)carbonyl]amino}benzoate; Homo sapiens [Chimenti 2009a]
- ethyl-4-hydroxy-3-methoxyphenylacetate (IC50: 0.081 mM, monoamine oxidase A); Homo sapiens [Tao 2005]
- eugenol (IC50: 0.0344 mM, monoamine oxidase A; IC50: 0.288 mM, monoamine oxidase B); Homo sapiens [Tao 2005]
- eugenol methyl ether (IC50: 0.11 mM, monoamine oxidase A; IC50: 0.269 mM, monoamine oxidase B); Homo sapiens [Tao 2005]
- farnesol; Homo sapiens [Milczek 2011]
- fumarate; Rattus norvegicus [Dunkel 2008]
- Harmaline; Bos taurus, Homo sapiens, Mus musculus [Dugal 1977, Gottowik 1993, Shen 2010]
- Harmaline (MAOI harmaline significantly reduces 5-MeO-DMT depletion and increases bufotenine formation in human hepatocytes); Homo sapiens [Shen 2010]
- Harmaline (identification by HPLC-ESI-mass spectrometry. Potent reversible and strong inhibition of MAO-A, poor inhibition of MAO-B, from seeds); Homo sapiens [Herraiz 2010]
- Harmaline (the ability of harmaline to modify the behavioral effects of 5-methoxy-N,N-dimethyltryptamine is mediated by the inhibition of MAOA. Serotonin2A receptors are responsible for the late hyperactivity induced by 5-methoxy-N,N-dimethyltryptamine in the presence of MAOA inhibitors); Rattus norvegicus [Halberstadt 2008]
- harmalol (identification by HPLC-ESI-mass spectrometry); Homo sapiens [Herraiz 2010]
- harman; Homo sapiens [Herraiz 2005, Vintem 2005]
- harman (inhibition of MAO A); Homo sapiens [Herraiz 2006]
- Harmane; Danio rerio, Homo sapiens [Aldeco 2011, Milczek 2011]
- Harmane (an MAO A specific reversible inhibitor); Homo sapiens [Wang 2009a]
- Harmane (reversible enzyme-specific inhibitor); Rattus norvegicus [Wang 2011]
- harmine; Homo sapiens [Ramsay 2018]
- harmine (identification by HPLC-ESI-mass spectrometry. Potent reversible and strong inhibition of MAO-A, poor inhibition of MAO-B, from seeds); Homo sapiens [Herraiz 2010]
- harmine (the inhibitor induces changes in the spectrum of MAO A, consistent with stacking of inhibitor with the flavin in the active site. Inhibitor stabilizes the semiquinone form of FAD during reduction of MAO A by dithionite and no further reduction of the inhibitor-MAO A complex occurs); Homo sapiens [Ramsay 2002]
- harmol (identification by HPLC-ESI-mass spectrometry); Homo sapiens [Herraiz 2010]
- indol -2,3-dione (the experimentally tested model compound is docked computationally to the active site of the MAO-B enzyme. The AutoDock 3.0.5 program is employed to perform automated molecular docking. The free energies of binding and inhibition constants (Ki) of the docked compounds are calculated by the Lamarckian Genetic Algorithm of AutoDock 3.0.5. Excellent to good correlations between the calculated and experimental Ki values are obtained); Homo sapiens [Toprakci 2005]
- Iproniazid; Rattus norvegicus, Homo sapiens [Shi 2010, Chimenti 2009b]
- Iproniazid (nonselective inhibitor); Rattus norvegicus [Pisani 2013]

References:
[Schilling 1995] Schilling, B.; Lerch, K. Amine oxidases from Aspergillus niger: identification of a novel flavin-dependent enzyme (1995), Biochim. Biophys. Acta, 1243, 529-537.
[Erwin 1967] Erwin, V.G.; Hellerman, L. Mitochondrial monoamine oxidase. I. Purification and characterization of the bovine kidney enzyme (1967), J. Biol. Chem., 242, 4230-4238.
[Li 2002] Li, M.; Hubalek, F.; Newton-Vinson, P.; Edmondson, D.E. High-level expression of human liver monoamine oxidase A in Pichia pastoris: comparison with the enzyme expressed in Saccharomyces cerevisiae (2002), Protein Expr. Purif., 24, 152-162.
[Nandigama 2001] Nandigama, R.K.; Miller, J.R.; Edmondson, D.E. Loss of serotonin oxidation as a component of the altered substrate specificity in the Y444F mutant of recombinant human liver MAO A (2001), Biochemistry, 40, 14839-14846.
[Balsa 1991] Balsa, D.; Fernandez-Alverez, E.; Tipton, K.F.; Unzeta, M. Monoamine oxidase inhibitory potencies and selectivities of 2-[N-(2-propynyl)-aminomethyl]-1-methyl indole derivatives (1991), Biochem. Soc. Trans., 19, 215-218.
[Ramsay 1991a] Ramsay, R.R.; Singer, T.P. The kinetic mechanisms of monoamine oxidases A and B (1991), Biochem. Soc. Trans., 19, 219-223.
[Veryovkina 1972] Veryovkina, L.V.; Samed, M.M.A.; Gorkin, V.Z. Mitochondrial monoamine oxidase of rat liver: reversible qualitative alterations in catalytic properties (1972), Biochim. Biophys. Acta, 258, 56-70.
[Tipton 1973] Tipton, M.F.; Houslay, M.D.; Garrett, N.J. Rapid screening assay for revertants derived from MSV-transformed cells (1973), Nature, 246, 213-214.
[Houslay 1974] Houslay, M.D.; Tipton, K.F. A kinetic evaluation of monoamine oxidase activity in rat liver mitochondrial outer membranes (1974), Biochem. J., 139, 645-652.
[Pearce 1983] Pearce, L.B.; Roth, J.A. Human brain monoamine oxidase: solubilization and kinetics of inhibition by octylglucoside (1983), Arch. Biochem. Biophys., 224, 464-472.
[Stadt 1982] Stadt, M.A.; Banks, P.A.; Kobes, R.D. Purification of rat liver monoamine oxidase by octyl glucoside extraction and reconstitution (1982), Arch. Biochem. Biophys., 214, 223-230.
[Weyler 1985] Weyler, W.; Salach, J.I. Purification and properties of mitochondrial monoamine oxidase type A from human placenta (1985), J. Biol. Chem., 260, 13199-13207.
[McCauley 1978] McCauley, R. Properties of a monoamine oxidase from rat liver mitochondrial outer membranes (1978), Arch. Biochem. Biophys., 189, 8-13.
[Inagaki 1986] Inagaki, T.; Rao, N.A.; Yagi, K. Modulation by phospholipids of the activity of monoamine oxidase purified from pig liver (1986), J. Biochem., 100, 597-603.
[Pohl 1983] Pohl, B.; Schmidt, W. Comparative studies of purified and reconstituted monoamine oxidase from bovine liver mitochondria (1983), Biochim. Biophys. Acta, 731, 338-345.
[Balsa 1989] Balsa, M.D.; Gomez, N.; Unzeta, M. Characterization of monoamine oxidase activity present in human granulocytes and lymphocytes (1989), Biochim. Biophys. Acta, 992, 140-144.
[Dugal 1977] Dugal, B.S. Localization, purification and substrate specificity of monoamine oxidase (1977), Biochim. Biophys. Acta, 480, 56-69.
[Ramsay 1991b] Ramsay, R.R. Kinetic mechanism of monoamine oxidase A (1991), Biochemistry, 30, 4624-4629.
[Gottowik 1993] Gottowik, J.; Cesura, A.M.; Malherbe, P.; Lang, G.; Da Prada, M. Characterization of wild-type and mutant forms of human monoamine oxidase A and B expressed in a mammalian cell line (1993), FEBS Lett., 317, 152-156.
[Hiro 1996] Hiro, I.; Tsugeno, Y.; Hirashiki, I.; Ogata, F.; Ito, A. Characterization of rat monoamine oxidase A with noncovalently-bound FAD expressed in yeast cells (1996), J. Biochem., 120, 759-765.
[Sablin 1998] Sablin, S.O.; Ramsay, R.R. Monoamine oxidase contains a redox-active disulfide (1998), J. Biol. Chem., 273, 14074-14076.
[Ma 2004a] Ma, J.; Kubota, F.; Yoshimura, M.; Yamashita, E.; Nakagawa, A.; Ito, A.; Tsukihara, T. Crystallization and preliminary crystallographic analysis of rat monoamine oxidase A complexed with clorgyline (2004), Acta Crystallogr. Sect. D, 60, 317-319.
[Herraiz 2005] Herraiz, T.; Chaparro, C. Human monoamine oxidase is inhibited by tobacco smoke: beta-carboline alkaloids act as potent and reversible inhibitors (2005), Biochem. Biophys. Res. Commun., 326, 378-386.
[Ramsay 2002] Ramsay, R.R.; Hunter, D.J. Inhibitors alter the spectrum and redox properties of monoamine oxidase A (2002), Biochim. Biophys. Acta, 1601, 178-184.
[Ucar 2002] Ucar, G. Substrate specificities of monoamine oxidase isoforms (2002), FABAD J. Pharm. Sci., 27, 149-156.
[Geha 2002] Geha, R.M.; Chen, K.; Wouters, J.; Ooms, F.; Shih, J.C. Analysis of conserved active site residues in monoamine oxidase A and B and their three-dimensional molecular modeling (2002), J. Biol. Chem., 277, 17209-17216.
[Ma 2004b] Ma, J.; Yoshimura, M.; Yamashita, E.; Nakagawa, A.; Ito, A.; Tsukihara, T. Structure of rat monoamine oxidase A and its specific recognitions for substrates and inhibitors (2004), J. Mol. Biol., 338, 103-114.
[Egashira 2003] Egashira, T.; Takayama, F.; Sakai, K. Inhibition by Zn2+ of A-form monoamine oxidase in monkey brain mitochondria (2003), J. Pharm. Sci., 91, 239-245.
[Dittmann 2004] Dittmann, K.; Riese, U.; Hamburger, M. HPLC-based bioactivity profiling of plant extracts: a kinetic assay for the identification of monoamine oxidase-A inhibitors using human recombinant monoamine oxidase-A (2004), Phytochemistry, 65, 2885-2891.
[Ucar 2005] Ucar, G.; Tas, C.; Tuemer, A. Monoamine oxidase inhibitory activities of the scorpion Mesobuthus gibbosus (Buthidae) venom peptides (2005), Toxicon, 45, 43-52.
[Ochiai 2006] Ochiai, Y.; Itoh, K.; Sakurai, E.; Adachi, M.; Tanaka, Y. Substrate selectivity of monoamine oxidase A, monoamine oxidase B, diamine oxidase, and semicarbazide-sensitive amine oxidase in COS-1 expression systems (2006), Biol. Pharm. Bull., 29, 2362-2366.
[Vintem 2005] Vintem, A.P.; Price, N.T.; Silverman, R.B.; Ramsay, R.R. Mutation of surface cysteine 374 to alanine in monoamine oxidase A alters substrate turnover and inactivation by cyclopropylamines (2005), Bioorg. Med. Chem., 13, 3487-3495.
[Tao 2005] Tao, G.; Irie, Y.; Li, D.J.; Keung, W.M. Eugenol and its structural analogs inhibit monoamine oxidase A and exhibit antidepressant-like activity (2005), Bioorg. Med. Chem., 13, 4777-4788.
[Toprakci 2005] Toprakci, M.; Yelekci, K. Docking studies on monoamine oxidase-B inhibitors: estimation of inhibition constants (K(i)) of a series of experimentally tested compounds (2005), Bioorg. Med. Chem. Lett., 15, 4438-4446.
[Catto 2006] Catto, M.; Nicolotti, O.; Leonetti, F.; Carotti, A.; Favia, A.D.; Soto-Otero, R.; Mendez-Alvarez, E.; Carotti, A. Structural insights into monoamine oxidase inhibitory potency and selectivity of 7-substituted coumarins from ligand- and target-based approaches (2006), J. Med. Chem., 49, 4912-4925.
[Herraiz 2006] Herraiz, T.; Chaparro, C. Human monoamine oxidase enzyme inhibition by coffee and beta-carbolines norharman and harman isolated from coffee (2006), Life Sci., 78, 795-802.
[Palaska 2008] Palaska, E.; Aydin, F.; Ucar, G.; Erol, D. Synthesis and monoamine oxidase inhibitory activities of 1-thiocarbamoyl-3,5-diphenyl-4,5-dihydro-1H-pyrazole derivatives (2008), Arch. Pharm., 341, 209-215.
[Hewton 2007] Hewton, R.; Salem, A.; Irvine, R.J. Potentiation of 3,4-methylenedioxymethamphetamine-induced 5-HT release in the rat substantia nigra by clorgyline, a monoamine oxidase A inhibitor (2007), Clin. Exp. Pharmacol. Physiol., 34, 1051-1057.
[Dunkel 2008] Dunkel, P.; Gelain, A.; Barlocco, D.; Haider, N.; Gyires, K.; Sperlagh, B.; Magyar, K.; Maccioni, E.; Fadda, A.; Matyus, P. Semicarbazide-sensitive amine oxidase/vascular adhesion protein 1: recent developments concerning substrates and inhibitors of a promising therapeutic target (2008), Curr. Med. Chem., 15, 1827-1839.
[Izumi 2007] Izumi, T.; Iwamoto, N.; Kitaichi, Y.; Kato, A.; Inoue, T.; Koyama, T. Effects of co-administration of antidepressants and monoamine oxidase inhibitors on 5-HT-related behavior in rats (2007), Eur. J. Pharmacol., 565, 105-112.
[Olsen 2008] Olsen, H.T.; Stafford, G.I.; van Staden, J.; Christensen, S.B.; Jaeger, A.K. Isolation of the MAO-inhibitor naringenin from Mentha aquatica L (2008), J. Ethnopharmacol., 117, 500-502.
[Carotti 2007] Carotti, A.; Catto, M.; Leonetti, F.; Campagna, F.; Soto-Otero, R.; Mendez-Alvarez, E.; Thull, U.; Testa, B.; Altomare, C. Synthesis and monoamine oxidase inhibitory activity of new pyridazine-, pyrimidine- and 1,2,4-triazine-containing tricyclic derivatives (2007), J. Med. Chem., 50, 5364-5371.
[Chimenti 2007] Chimenti, F.; Maccioni, E.; Secci, D.; Bolasco, A.; Chimenti, P.; Granese, A.; Befani, O.; Turini, P.; Alcaro, S.; Ortuso, F.; Cardia, M.C.; Distinto, S. Selective inhibitory activity against MAO and molecular modeling studies of 2-thiazolylhydrazone derivatives (2007), J. Med. Chem., 50, 707-712.
[La Regina 2007] La Regina, G.; Silvestri, R.; Artico, M.; Lavecchia, A.; Novellino, E.; Befani, O.; Turini, P.; Agostinelli, E. New pyrrole inhibitors of monoamine oxidase: synthesis, biological evaluation, and structural determinants of MAO-A and MAO-B selectivity (2007), J. Med. Chem., 50, 922-931.
[Wang 2007] Wang, J.; Edmondson, D.E. Do monomeric vs dimeric forms of MAO-A make a difference? A direct comparison of the catalytic properties of rat and human MAO-As (2007), J. Neural Transm., 114, 721-724.
[Prevot 2007] Prevot, D.; Soltesz, Z.; Abello, V.; Wanecq, E.; Valet, P.; Unzeta, M.; Carpene, C. Prolonged treatment with aminoguanidine strongly inhibits adipocyte semicarbazide-sensitive amine oxidase and slightly reduces fat deposition in obese Zucker rats (2007), Pharmacol. Res., 56, 70-79.
[Halberstadt 2008] Halberstadt, A.L.; Buell, M.R.; Masten, V.L.; Risbrough, V.B.; Geyer, M.A. Modification of the effects of 5-methoxy-N,N-dimethyltryptamine on exploratory behavior in rats by monoamine oxidase inhibitors (2008), Psychopharmacology, 201, 55-66.
[Upadhyay 2008c] Upadhyay, A.K.; Borbat, P.P.; Wang, J.; Freed, J.H.; Edmondson, D.E. Determination of the oligomeric states of human and rat monoamine oxidases in the outer mitochondrial membrane and octyl beta-D-glucopyranoside micelles using pulsed dipolar electron spin resonance spectroscopy (2008), Biochemistry, 47, 1554-1566.
[Binda 2008] Binda, C.; Wang, J.; Li, M.; Hubalek, F.; Mattevi, A.; Edmondson, D.E. Structural and mechanistic studies of arylalkylhydrazine inhibition of human monoamine oxidases A and B (2008), Biochemistry, 47, 5616-5625.
[MacKenzie 2008b] MacKenzie, E.M.; Fassihi, A.; Davood, A.; Chen, Q.H.; Rauw, G.; Rauw, G.; Knaus, E.E.; Baker, G.B. N-Propynyl analogs of beta-phenylethylidenehydrazines: synthesis and evaluation of effects on glycine, GABA, and monoamine oxidase (2008), Bioorg. Med. Chem., 16, 8254-8263.
[Zhao 2009] Zhao, H.; Flamand, V.; Peehl, D.M. Anti-oncogenic and pro-differentiation effects of clorgyline, a monoamine oxidase A inhibitor, on high grade prostate cancer cells (2009), BMC Med. Genomics, 2, 55.
[Senatori 2009] Senatori, O.; Setini, A.; Scirocco, A.; Nicotra, A. Effect of short-time exposures to nickel and lead on brain monoamine oxidase from Danio rerio and Poecilia reticulata (2009), Environ. Toxicol., 24, 309-313.
[Dunn 2008] Dunn, R.V.; Marshall, K.R.; Munro, A.W.; Scrutton, N.S. The pH dependence of kinetic isotope effects in monoamine oxidase A indicates stabilization of the neutral amine in the enzyme-substrate complex (2008), FEBS J., 275, 3850-3858.
[Wang 2009a] Wang, J.; Harris, J.; Mousseau, D.D.; Edmondson, D.E. Mutagenic probes of the role of Ser209 on the cavity shaping loop of human monoamine oxidase A (2009), FEBS J., 276, 4569-4581.
[van Diermen 2009] van Diermen, D.; Marston, A.; Bravo, J.; Reist, M.; Carrupt, P.A.; Hostettmann, K. Monoamine oxidase inhibition by Rhodiola rosea L. roots (2009), J. Ethnopharmacol., 122, 397-401.
[Sallinen 2009] Sallinen, V.; Sundvik, M.; Reenilae, I.; Peitsaro, N.; Khrustalyov, D.; Anichtchik, O.; Toleikyte, G.; Kaslin, J.; Panula, P. Hyperserotonergic phenotype after monoamine oxidase inhibition in larval zebrafish (2009), J. Neurochem., 109, 403-415.
[Perez-Neri 2009] Perez-Neri, I.; Montes, S.; Rios, C. Inhibitory effect of dehydroepiandrosterone on brain monoamine oxidase activity: in vivo and in vitro studies (2009), Life Sci., 85, 652-656.
[Petzer 2009] Petzer, J.P.; Castagnoli, N.; Schwarzschild, M.A.; Chen, J.F.; Van der Schyf, C.J. Dual-target-directed drugs that block monoamine oxidase B and adenosine A(2A) receptors for Parkinsons disease (2009), Neurotherapeutics, 6, 141-151.
[Wang 2009b] Wang, J.; Edmondson, D.E. High-level expression and purification of rat monoamine oxidase A (MAO A) in Pichia pastoris: comparison with human MAO A (2009), Protein Expr. Purif., 70, 211-217.
[Saba 2009] Saba, W.; Valette, H.; Peyronneau, M.A.; Bramoulle, Y.; Coulon, C.; Curet, O.; George, P.; Dolle, F.; Bottlaender, M. [(11)C]SL25.1188, a new reversible radioligand to study the monoamine oxidase type B with PET: preclinical characterisation in nonhuman primate (2009), Synapse, 64, 61-69.
[Iagodina 2008] Iagodina, O. Comparative study of catalytic properties of mink and rat liver monoamine oxidase (2008), Zh. Evol. Biokhim. Fiziol., 44, 570-576.
[Shen 2010] Shen, H.W.; Wu, C.; Jiang, X.L.; Yu, A.M. Effects of monoamine oxidase inhibitor and cytochrome P450 2D6 status on 5-methoxy-N,N-dimethyltryptamine metabolism and pharmacokinetics (2010), Biochem. Pharmacol., 80, 122-128.
[Edmondson 2009] Edmondson, D.E.; Binda, C.; Wang, J.; Upadhyay, A.K.; Mattevi, A. Molecular and mechanistic properties of the membrane-bound mitochondrial monoamine oxidases (2009), Biochemistry, 48, 4220-4230.
[Jia 2010] Jia, Z.; Wei, S.; Zhu, Q. Monoamine oxidase inhibitors: benzylidene-prop-2-ynyl-amines analogues (2010), Biol. Pharm. Bull., 33, 725-728.
[Alcaro 2010] Alcaro, S.; Gaspar, A.; Ortuso, F.; Milhazes, N.; Orallo, F.; Uriarte, E.; Yanez, M.; Borges, F. Chromone-2- and -3-carboxylic acids inhibit differently monoamine oxidases A and B (2010), Bioorg. Med. Chem. Lett., 20, 2709-2712.
[Goekhan-Kelekci 2009] Goekhan-Kelekci, N.; Simsek, O.O.; Ercan, A.; Yelekci, K.; Sahin, Z.S.; I?ik, S.; Ucar, G.; Bilgin, A.A. Synthesis and molecular modeling of some novel hexahydroindazole derivatives as potent monoamine oxidase inhibitors (2009), Bioorg. Med. Chem., 17, 6761-6772.
[Luehr 2010] Luehr, S.; Vilches-Herrera, M.; Fierro, A.; Ramsay, R.R.; Edmondson, D.E.; Reyes-Parada, M.; Cassels, B.K.; Iturriaga-Vasquez, P. 2-Arylthiomorpholine derivatives as potent and selective monoamine oxidase B inhibitors (2010), Bioorg. Med. Chem., 18, 1388-1395.
[Shi 2010] Shi, L.; Yang, Y.; Li, Z.L.; Zhu, Z.W.; Liu, C.H.; Zhu, H.L. Design of novel nicotinamides as potent and selective monoamine oxidase a inhibitors (2010), Bioorg. Med. Chem., 18, 1659-1664.
[Chimenti 2010a] Chimenti, F.; Secci, D.; Bolasco, A.; Chimenti, P.; Granese, A.; Carradori, S.; Maccioni, E.; Cardia, M.C.; Yanez, M.; Orallo, F.; Alcaro, S.; Ortuso, F.; Cirilli, R.; Ferretti, R.; Distinto, S.; Kirchmair, J.; Langer, T. Synthesis, semipreparative HPLC separation, biological evaluation, and 3D-QSAR of hydrazothiazole derivatives as human monoamine oxidase B inhibitors (2010), Bioorg. Med. Chem., 18, 5063-5070.
[Chimenti 2010b] Chimenti, F.; Bolasco, A.; Secci, D.; Chimenti, P.; Granese, A.; Carradori, S.; Yanez, M.; Orallo, F.; Ortuso, F.; Alcaro, S. Investigations on the 2-thiazolylhydrazyne scaffold: synthesis and molecular modeling of selective human monoamine oxidase inhibitors (2010), Bioorg. Med. Chem., 18, 5715-5723.
[Yagodina 2009] Yagodina, O. Enzymological characteristic of monoamine oxidase from the visual ganglia of the Pacific squid Todarodes pacificus (2009), Dokl. Biochem. Biophys., 428, 284-287.
[Prins 2010] Prins, L.H.; Petzer, J.P.; Malan, S.F. Inhibition of monoamine oxidase by indole and benzofuran derivatives (2010), Eur. J. Med. Chem., 45, 4458-4466.
[Maccioni 2010] Maccioni, E.; Alcaro, S.; Orallo, F.; Cardia, M.C.; Distinto, S.; Costa, G.; Yanez, M.; Sanna, M.L.; Vigo, S.; Meleddu, R.; Secci, D. Synthesis of new 3-aryl-4,5-dihydropyrazole-1-carbothioamide derivatives. An investigation on their ability to inhibit monoamine oxidase (2010), Eur. J. Med. Chem., 45, 4490-4498.
[Herraiz 2010] Herraiz, T.; Gonzalez, D.; Ancin-Azpilicueta, C.; Aran, V.J.; Guillen, H. beta-Carboline alkaloids in Peganum harmala and inhibition of human monoamine oxidase (MAO) (2010), Food Chem. Toxicol., 48, 839-845.
[BRENDA reference 712076] BRENDA reference 712076 
[Chimenti 2009a] Chimenti, F.; Secci, D.; Bolasco, A.; Chimenti, P.; Bizzarri, B.; Granese, A.; Carradori, S.; Yanez, M.; Orallo, F.; Ortuso, F.; Alcaro, S. Synthesis, molecular modeling, and selective inhibitory activity against human monoamine oxidases of 3-carboxamido-7-substituted coumarins (2009), J. Med. Chem., 52, 1935-1942.
[Chimenti 2009b] Chimenti, F.; Fioravanti, R.; Bolasco, A.; Chimenti, P.; Secci, D.; Rossi, F.; Yanez, M.; Orallo, F.; Ortuso, F.; Alcaro, S. Chalcones: a valid scaffold for monoamine oxidases inhibitors (2009), J. Med. Chem., 52, 2818-2824.
[Dreiseitel 2009] Dreiseitel, A.; Korte, G.; Schreier, P.; Oehme, A.; Locher, S.; Domani, M.; Hajak, G.; Sand, P.G. Berry anthocyanins and their aglycons inhibit monoamine oxidases A and B (2009), Pharmacol. Res., 59, 306-311.
[Ramsay 2011] Ramsay, R.R.; Olivieri, A.; Holt, A. An improved approach to steady-state analysis of monoamine oxidases (2011), J. Neural Transm., 118, 1003-1019.
[Zhang 2012] Zhang, Y.; Livingstone, J.; Hirasawa, E. Purification and characterisation of monoamine oxidase from Avena sativa (2012), Acta Physiol. Plant., 34, 1411-1419.
[Wang 2011] Wang, J.; Edmondson, D.E. 2H kinetic isotope effects and pH dependence of catalysis as mechanistic probes of rat monoamine oxidase A: comparisons with the human enzyme (2011), Biochemistry, 50, 7710-7717.
[Aldeco 2011] Aldeco, M.; Arslan, B.K.; Edmondson, D.E. Catalytic and inhibitor binding properties of zebrafish monoamine oxidase (zMAO): comparisons with human MAO A and MAO B (2011), Comp. Biochem. Physiol. B, 159, 78-83.
[Milczek 2011] Milczek, E.M.; Binda, C.; Rovida, S.; Mattevi, A.; Edmondson, D.E. The gating residues Ile199 and Tyr326 in human monoamine oxidase B function in substrate and inhibitor recognition (2011), FEBS J., 278, 4860-4869.
[Yagodina 2010] Yagodina, O.; Basova, I. Comparative enzymological study of catalytic properties of liver monoamine oxidases in frogs (2010), J. Evol. Biochem. Physiol., 46, 350-356.
[Basova 2011] Basova, I.; Yagodina, O. Catalytic characteristics of monoamine oxidase of whitefish Coregonus lavaretus ludoga (2011), J. Evol. Biochem. Physiol., 47, 321-327.
[Basova 2013a] Basova, I.; Yagodina, O. Reactivity of liver monoamine oxidase in the seal Phoca hispida ladogensis (2013), J. Evol. Biochem. Physiol., 49, 138-144.
[Yagodina 2013a] Yagodina, O.; Basova, I. Liver monoamine oxidase activity of the lamprey Lampetra fluviatilis. The substrate-inhibitor specificity (2013), J. Evol. Biochem. Physiol., 49, 53-58.
[Pisani 2013] Pisani, L.; Barletta, M.; Soto-Otero, R.; Nicolotti, O.; Mendez-Alvarez, E.; Catto, M.; Introcaso, A.; Stefanachi, A.; Cellamare, S.; Altomare, C.; Carotti, A. Discovery, biological evaluation, and structure-activity and -selectivity relationships of 6'-substituted (E)-2-(benzofuran-3(2H)-ylidene)-N-methylacetamides, a novel class of potent and selective monoamine oxidase inhibitors (2013), J. Med. Chem., 56, 2651-2664.
[Sun 2013] Sun, Y.; Chen, J.; Chen, X.; Huang, L.; Li, X. Inhibition of cholinesterase and monoamine oxidase-B activity by tacrine-homoisoflavonoid hybrids (2013), Bioorg. Med. Chem., 21, 7406-7417 .
[Koc 2014] Koc, G.?.; Tan, O.U.; Ucar, G.; Yildirim, E.; Erol, K.; Palaska, E. Synthesis and monoamine oxidase inhibitory activities of some 3-(4-fluorophenyl)-5-aryl-n-substituted-4,5-dihydro-(1H)-pyrazole-1-carbothioamide derivatives (2014), Drug Res., 64, 591-598 .
[Tzvetkov 2017] Tzvetkov, N.T.; Stammler, H.G.; Neumann, B.; Hristova, S.; Antonov, L.; Gastreich, M. Crystal structures, binding interactions, and ADME evaluation of brain penetrant N-substituted indazole-5-carboxamides as subnanomolar, selective monoamine oxidase B and dual MAO-A/B inhibitors (2017), Eur. J. Med. Chem., 127, 470-492 .
[Bonaiuto 2013] Bonaiuto, E.; Milelli, A.; Cozza, G.; Tumiatti, V.; Marchetti, C.; Agostinelli, E.; Fimognari, C.; Hrelia, P.; Minarini, A.; Di Paolo, M.L. Novel polyamine analogues from substrates towards potential inhibitors of monoamine oxidases (2013), Eur. J. Med. Chem., 70, 88-101 .
[Yagodina 2013b] Yagodina, O.; Basova, I. Comparative enzymologic study of catalytical properties of liver monoamine oxidases of sturgeon fish (2013), J. Evol. Biochem. Physiol., 49, 300-308 .
[Basova 2013b] Basova, I.; Yagodina, O. Enzymologic characteristics of monoamine oxidase from liver of the skipjack tuna Katsuwonus pelamis (2013), J. Evol. Biochem. Physiol., 49, 562-569 .
[Basova 2015] Basova, I.; Basova, N.; Yagodina, O. Catalytic properties of liver monoamine oxidase in the chum salmon Oncorhynchus keta (2015), J. Evol. Biochem. Physiol., 51, 370-377 .
[Qazi 2021] Qazi, S.; Naz, A.; Hameed, A.; Osra, F.; Jalil, S.; Iqbal, J.; Shah, S.; Mirza, A. Semicarbazones, thiosemicarbazone, thiazole and oxazole analogues as monoamine oxidase inhibitors Synthesis, characterization, biological evaluation, molecular docking, and kinetic studies (2021), Bioorg. Chem., 115, 116165 .
[Ahmad 2018] Ahmad, S.; Zaib, S.; Jalil, S.; Shafiq, M.; Ahmad, M.; Sultan, S.; Iqbal, M.; Aslam, S.; Iqbal, J. Synthesis, characterization, monoamine oxidase inhibition, molecular docking and dynamic simulations of novel 2,1-benzothiazine-2,2-dioxide derivatives (2018), Bioorg. Chem., 80, 498-510 .
[Cheng 2019] Cheng, K.; Li, S.; Lv, X.; Tian, Y.; Kong, H.; Huang, X.; Duan, Y.; Han, J.; Xie, Z.; Liao, C. Design, synthesis and biological evaluation of novel human monoamine oxidase B inhibitors based on a fragment in an X-ray crystal structure (2019), Bioorg. Med. Chem. Lett., 29, 1012-1018 .
[Herraiz 2018] Herraiz, T.; Flores, A.; Fernandez, L. Analysis of monoamine oxidase (MAO) enzymatic activity by high-performance liquid chromatography-diode array detection combined with an assay of oxidation with a peroxidase and its application to MAO inhibitors from foods and plants (2018), J. Chromatogr. B Analyt. Technol. Biomed. Life Sci., 1073, 136-144 .
[Ramsay 2018] Ramsay, R.; Albreht, A. Kinetics, mechanism, and inhibition of monoamine oxidase (2018), J. Neural Transm., 125, 1659-1683 .